Organism: Sulfurovum sp. (strain NBC37-1)

Sub-pathway: deamido-NAD(+) from nicotinate D-ribonucleotide
Step 1 of 1: Probable nicotinate-nucleotide adenylyltransferase, gene nadD (SUN_2205), UniProt A6QCD6, EC 2.7.7.18
  nicotinate beta-D-ribonucleotide + ATP + H(+) = deamido-NAD(+) + diphosphate [RHEA:22860]
  Function: Catalyzes the reversible adenylation of nicotinate mononucleotide (NaMN) to nicotinic acid adenine dinucleotide (NaAD).
  Evidence for the pathway: by sequence model

Pathway: NAD(+) biosynthesis (cofactor biosynthesis) in Sulfurovum sp. (strain NBC37-1).
